Regulon: SdaR regulon
Species: Shewanella frigidimarina NCIMB 400
Database: RegPrecise 3
Biological process: Glycerate utilization
Effector: Glycerate
Regulator family: SdaR
Regulator locus tag: Sfri_2640
Regulog: SdaR - Shewanellaceae
Regulator type: Transcription factor
Regulation mode: repressor
Size: 2 genes in 1 operons
Method: comparative genomics reconstruction; positions are relative to the first gene's start codon

Regulated operons:
- grtP-garK. Site: AGTTGTGCGTGTGCACAAAT at -131 (score 6). Genes: grtP (Sfri_2641): D-glycerate transporter, GntP family; garK (Sfri_2642): Glycerate kinase (EC 2.7.1.31).
